Relations of Homo sapiens LINC00205 in Comparative Toxicogenomics Database, through Pathway Commons

LINC00205 is affected by bisphenol A [PMID 31601247]; propofol [PMID 35238236]; sunitinib [PMID 31533062]; valproic acid [PMID 19101580].